Reaction: 2 FMNH2 (MNXM1107623) + acetylene (MNXM1108113) + 8 ATP (MNXM3) + 8 H2O (WATER) = H2 (MNXM1108018) + 2 FMN (MNXM1364147) + 4 H(+) (MNXM1) + 8 ADP (MNXM40333) + ethene (MNXM740127) + 8 phosphate (MNXM9)
Mass and charge balanced.
Compounds:
- FMNH2 (MNXM1107623; chebi:57618), C17H21N4O9P, charge -2, SMILES CC1=C(C)C=C2C(=C1)NC1=C(NC(=O)NC1=O)N2C[C@H](O)[C@H](O)[C@H](O)COP(=O)([O-])[O-]
- acetylene (MNXM1108113; chebi:27518), C2H2, charge 0, SMILES C#C
- ATP (MNXM3; chebi:30616), C10H12N5O13P3, charge -4, SMILES NC1=NC=NC2=C1N=CN2[C@@H]1O[C@H](COP(=O)([O-])OP(=O)([O-])OP(=O)([O-])[O-])[C@@H](O)[C@H]1O
- H2O (WATER; mnx:WATER), H2O, charge 0, SMILES [H]O[H]
- H2 (MNXM1108018; chebi:18276), H2, charge 0, SMILES [H][H]
- FMN (MNXM1364147; chebi:17621), C17H21N4O9P, charge 0, SMILES CC1=C(C)C=C2C(=C1)N=C1C(=O)NC(=O)N=C1N2C[C@H](O)[C@H](O)[C@H](O)COP(=O)(O)O
- H(+) (MNXM1; mnx:PROTON), H, charge 1, SMILES [H+]
- ADP (MNXM40333; chebi:456216), C10H12N5O10P2, charge -3, SMILES NC1=NC=NC2=C1N=CN2[C@@H]1O[C@H](COP(=O)([O-])OP(=O)([O-])[O-])[C@@H](O)[C@H]1O
- ethene (MNXM740127; chebi:18153), C2H4, charge 0, SMILES C=C
- phosphate (MNXM9; chebi:43474), HO4P, charge -2, SMILES [H]OP(=O)([O-])[O-]

The same reaction in each source database:
- MetaCyc: 2 a reduced flavodoxin + acetylene + 8 ATP + 8 H2O => 2 an oxidized flavodoxin + ethene + H2 + 8 ADP + 8 phosphate + 8 H+

Names: nitrogenase (flavodoxin)
EC numbers: 1.19.6.1 (nitrogenase (flavodoxin))
Source identifiers: MetaCyc RXN-20189
MetaNetX MNXR164649
